MATN4 (Homo sapiens): relations recorded in Comparative Toxicogenomics Database

MATN4 is affected by 17beta-estradiol [PMID 17404688]; aristolochic acid A [PMID 33212167]; arsenite(3-) [PMID 23974009]; beauvericin [PMID 29203277]; benzo[a]pyrene [PMID 27901495]; copper(II) sulfate [PMID 19549813]; enniatin [PMID 36016515]; iron dichloride [PMID 35984750]; lead(0) [PMID 19921347]; pentanal [PMID 26079696]; progesterone [PMID 17404688]; silicon dioxide [PMID 23806026]; valproic acid [PMID 29154799].